Possible Homo sapiens genes, matched automatically to the figure's text: AADAC, FBXW4, SP100, S100A6, MYC, DEFA1, DEFA1A3, REL, PITX2

Caption: Significant signaling pathway networks in each group. Network constructed in (A) Vehicle; (B) CM; (C) UA; (D) JA; (E) JU. Red and green nodes represent the differentially expressed genes identified in these networks. A red node denotes an up-regulated gene, and a green node denotes a down-regulated gene. The intensity of colors indicates the degree of up- or down-regulation. Genes in uncolored notes were not identified as differentially expressed in our experiment and were integrated into the computationally generated networks based on the evidence stored in the IPA knowledge memory, indicating relevance to this network.
Paper: Phenotype-dependent alteration of pathways and networks reveals a pure synergistic mechanism for compounds treating mouse cerebral ischemia. Peng-qian Wang, et al. Acta Pharmacol Sin. 2015 Jun;36(6):734-747. PMC4594188, F1C
Pathway figure: Significant signaling pathway networks in each group
